Pathway figure: PDK1 contributes to polarization of signaling downstream to PI3K during cell migration
Paper: Serine/Threonine Kinase 3-Phosphoinositide-Dependent Protein Kinase-1 (PDK1) as a Key Regulator of Cell Migration and Cancer Dissemination. Laura Di Blasio, et al. Cancers (Basel). 2017 Mar;9(3):25. PMC5366820, F2
Automatic matches of the figure's words to Homo sapiens gene names (unchecked): PDK1, PLCG1, RHOA
Automatic matches of the figure's words to Mus musculus gene names (unchecked): Pdk1, Plcg1, Rhoa

Caption: PDK1 contributes to polarization of signaling downstream to PI3K during cell migration. In the presence of a gradient of chemoattractant, a migrating cell is able to polarize following the direction of the gradient. This polarization is achieved by the localized activation of signaling proteins either at the front or at the rear of the cell. The PI3K pathway is activated at the leading edge of migrating cells, with the consequent accumulation of PIP3 (dark grey line). Conversely, while PI3K is excluded from the sides and the back of moving cells, the phosphatase PTEN specifically localizes to such portions of the cell, causing the accumulation of PIP2 (light grey line). The green box shows a detail of signaling activated by PDK1 at the leading edge, downstream to PI3K. First, PDK1 phosphorylates and activates Akt at front of migrating cells. Moreover, through a kinase-independent mechanism, PDK1 is able to stimulate function of phospholipase C gamma 1 (PLCγ1) and ROCK1.
